EC 2.3.1.248: spermidine disinapoyl transferase (BRENDA)
Reaction: 2 sinapoyl-CoA + spermidine = 2 CoA + N1,N8-bis(sinapoyl)-spermidine
Class: Transferases > Acyltransferases > Transferring groups other than aminoacyl groups
Synonyms: BAHD acyl transferase, SDT, spermidine sinapoyl CoA acyltransferase

Protein:
- SDT (O80467) (gene At2g23510); Arabidopsis thaliana, Arabidopsis thaliana Col-0 [Luo 2009]

Natural substrates and products:
- 2 sinapoyl-CoA + spermidine <=> 2 CoA + N1,N8-bis(sinapoyl)-spermidine (product: identification of two derivatives, i.e. N-((4'-O-glycosyl)-sinapoyl),N'-sinapoylspermidine and N1,N8-di(sinapoyl)-spermidine, in seeds by NMR analysis); Arabidopsis thaliana, Arabidopsis thaliana Col-0 [Luo 2009]

Substrates and products:
- no activity with acyl donors coumaroyl-CoA, caffeoyl-CoA, and feruloyl-CoA, and also no activity with acyl acceptors cadaverine, norspermidine, spermine, homospermidine, agmatine, and tyramine, low activity with putrescine; Arabidopsis thaliana, Arabidopsis thaliana Col-0 [Luo 2009]
- 2 CoA + N1,N8-bis(sinapoyl)-spermidine <=> 2 sinapoyl-CoA + spermidine; Arabidopsis thaliana, Arabidopsis thaliana Col-0 [Luo 2009]
- 2 sinapoyl-CoA + putrescine <=> ?; Arabidopsis thaliana, Arabidopsis thaliana Col-0 [Luo 2009]
- 2 sinapoyl-CoA + spermidine <=> 2 CoA + N1,N8-bis(sinapoyl)-spermidine; Arabidopsis thaliana, Arabidopsis thaliana Col-0 [Luo 2009]

KM:
- 0.0083 mM for sinapoyl-CoA (pH 7.3, 30°C, recombinant His6-tagged enzyme); Arabidopsis thaliana [Luo 2009]
- 0.0346 mM for N1,N8-bis(sinapoyl)-spermidine (pH 7.3, 30°C, recombinant His6-tagged enzyme); Arabidopsis thaliana [Luo 2009]
- 0.0374 mM for spermidine (pH 7.3, 30°C, recombinant His6-tagged enzyme); Arabidopsis thaliana [Luo 2009]
- 0.0836 mM for CoA (pH 7.3, 30°C, recombinant His6-tagged enzyme); Arabidopsis thaliana [Luo 2009]
- 0.2369 mM for putrescine (pH 7.3, 30°C, recombinant His6-tagged enzyme); Arabidopsis thaliana [Luo 2009]

kcat:
- 0.3 s-1 for putrescine (pH 7.3, 30°C, recombinant His6-tagged enzyme); Arabidopsis thaliana [Luo 2009]
- 37.8 s-1 for N1,N8-bis(sinapoyl)-spermidine (pH 7.3, 30°C, recombinant His6-tagged enzyme); Arabidopsis thaliana [Luo 2009]
- 39.6 s-1 for CoA (pH 7.3, 30°C, recombinant His6-tagged enzyme); Arabidopsis thaliana [Luo 2009]
- 5.1 s-1 for sinapoyl-CoA (pH 7.3, 30°C, recombinant His6-tagged enzyme); Arabidopsis thaliana [Luo 2009]
- 5.6 s-1 for spermidine (pH 7.3, 30°C, recombinant His6-tagged enzyme); Arabidopsis thaliana [Luo 2009]

Function:
- evolution (the enzyme is a member of the BAHD acyltransferase family); Arabidopsis thaliana [Luo 2009]
- malfunction (enzyme T-DNA Insertion knockout mutant SM_3_38374 phenotype, metabolic profiling, overview); Arabidopsis thaliana [Luo 2009]
- physiological function (spermidine sinapoyl CoA acyltransferase is required for the production of disinapoyl spermidine and its glucoside in Arabidopsis seeds. The sinapoyl spermidine derivatives, N-((4'-O-glycosyl)-sinapoyl),N'-sinapoylspermidine and N,N'-disinapoylspermidine, are the two major polyamine conjugates that accumulate in Arabidopsis thaliana seeds, metabolic profiling); Arabidopsis thaliana [Luo 2009]

Source tissue:
- seed (the enzyme is expressed mainly in seeds); Arabidopsis thaliana [Luo 2009]
- seedling; Arabidopsis thaliana [Luo 2009]
- silique; Arabidopsis thaliana [Luo 2009]

Variants:
- construction of a T-DNA insertion mutant SM_3_38374, complementation of At2g23510 knockout mutant phenotype by overexpression of wild-type gene At2g23510 under control of CMV 35S promoter using Agrobacterium tumefaciens strain GV3101 transfrmation method. Transcript of At2g23510 can be detected in siliques from wild-type plants but not in those from the insertion line, confirming that the insertion eliminates production of the At2g23510 transcript; Arabidopsis thaliana [Luo 2009]

pH optimum:
- 8 (recombinant enzyme, reverse reaction); Arabidopsis thaliana [Luo 2009]
- 9 (recombinant enzyme, forward reaction); Arabidopsis thaliana [Luo 2009]

Temperature optimum:
- 30 °C (assay at); Arabidopsis thaliana [Luo 2009]

Cloning:
- gene At2g23510, quantitative real-time RT-PCR expression analysis, recombinant expression of His6-tagged enzyme in Escherichia coli strain BL21 Rosetta (DE3) pLysS; Arabidopsis thaliana [Luo 2009]

Purification:
- recombinant His6-tagged enzyme from Escherichia coli strain BL21 Rosetta (DE3) pLysS by nickel affinity chromatography and desalting gel filtration; Arabidopsis thaliana [Luo 2009]

Names used:
- BAHD acyl transferase; Arabidopsis thaliana [Luo 2009]
- SDT; Arabidopsis thaliana [Luo 2009]
- spermidine sinapoyl CoA acyltransferase; Arabidopsis thaliana [Luo 2009]

References:
[Luo 2009] Luo, J.; Fuell, C.; Parr, A.; Hill, L.; Bailey, P.; Elliott, K.; Fairhurst, S.A.; Martin, C.; Michael, A.J. A novel polyamine acyltransferase responsible for the accumulation of spermidine conjugates in Arabidopsis seed (2009), Plant Cell, 21, 318-333.